UDPglucose:13-hydroxydocosanoate 13-beta-D-glucosyltransferase
KEGG reaction R04127

Equation
UDP-glucose + 13-Hydroxydocosanoic acid <=> UDP + 13-beta-D-Glucosyloxydocosanoate

Compounds
  UDP (C00015, C9H14N2O12P2)
  UDP-glucose (C00029, C15H24N2O17P2)
  13-Hydroxydocosanoic acid (C03049, C22H44O3)
  13-beta-D-Glucosyloxydocosanoate (C04103, C28H54O8)

Substrate-product pairs
  UDP / UDP-glucose (RC00005)
  13-Hydroxydocosanoic acid / 13-beta-D-Glucosyloxydocosanoate (RC00397)

Enzymes
  13-hydroxydocosanoate 13-beta-glucosyltransferase (EC 2.4.1.158)

Cross-references
  RHEA: 22319
